(S,S)-Butane-2,3-diol
KEGG compound C03046
Also called: (S,S)-2,3-Butanediol; (S,S)-2,3-Butylene glycol; (2S,3S)-Butane-2,3-diol

Properties:
* Formula: C4H10O2
* Exact mass: 90.0681
* Mol weight: 90.12

Reactions:
* (S,S)-Butane-2,3-diol + NAD+ <=> Acetoin + NADH + H+ (R02344)
* (S,S)-Butane-2,3-diol + NAD+ <=> (S)-Acetoin + NADH + H+ (R03707, EC 1.1.1.76)

Pathways:
* Butanoate metabolism (map00650)
* Biosynthesis of secondary metabolites (map01110)

Cross-references:
* CAS: 19132-06-0
* PubChem: 5949
* ChEBI: 16812
* PDB-CCD: BUD[PDBj]
* J-GLOBAL: J208.152K
